ITPK1, inositol-tetrakisphosphate 1-kinase (Homo sapiens)
=========================================================

Lipid-related gene in the LIPID MAPS Proteome Database (LMP005569). Gene ID 3705. UniProt Q13572.

Synonyms: ITRPK1
Alternate names: inositol-tetrakisphosphate 1-kinase; ins(1,3,4)P(3) 5/6-kinase; inositol-triphosphate 5/6-kinase; inositol 1,3,4-triphosphate 5/6 kinase; inositol 1,3,4-trisphosphate 5/6 kinase; inositol 1,3,4-trisphosphate 5/6-kinase
Map Location: 14q31
EC Number: 2.7.1.134
Biophysicochemical Properties: Kinetic parameters: KM=0.3 uM for Ins(1,3,4)P3 ; KM=0.1 uM for Ins(3,4,5,6)P4 ; Vmax=320 pmol/min/ug enzyme with Ins(1,3,4)P3 as substrate ; Vmax=780 pmol/min/ug enzyme enzyme with Ins(3,4,5,6)P4 as substrate ;
Catalytic Activity: ATP + 1D-myo-inositol 1,3,4-trisphosphate = ADP + 1D-myo-inositol 1,3,4,5-tetrakisphosphate.
Catalytic Activity: ATP + 1D-myo-inositol 1,3,4-trisphosphate = ADP + 1D-myo-inositol 1,3,4,6-tetrakisphosphate.
Catalytic Activity: ATP + 1D-myo-inositol 3,4,5,6- tetrakisphosphate = ADP + 1D-myo-inositol 1,3,4,5,6- pentakisphosphate.
Cofactor: Name=Mg(2+); Xref=ChEBI
Function: Kinase that can phosphorylate various inositol polyphosphate such as Ins(3,4,5,6)P4 or Ins(1,3,4)P3. Phosphorylates Ins(3,4,5,6)P4 at position 1 to form Ins(1,3,4,5,6)P5. This reaction is thought to have regulatory importance, since Ins(3,4,5,6)P4 is an inhibitor of plasma membrane Ca(2+)-activated Cl(-) channels, while Ins(1,3,4,5,6)P5 is not. Also phosphorylates Ins(1,3,4)P3 on O-5 and O-6 to form Ins(1,3,4,6)P4, an essential molecule in the hexakisphosphate (InsP6) pathway. Also acts as an inositol polyphosphate phosphatase that dephosphorylate Ins(1,3,4,5)P4 and Ins(1,3,4,6)P4 to Ins(1,3,4)P3, and Ins(1,3,4,5,6)P5 to Ins(3,4,5,6)P4. May also act as an isomerase that interconverts the inositol tetrakisphosphate isomers Ins(1,3,4,5)P4 and Ins(1,3,4,6)P4 in the presence of ADP and magnesium. Probably acts as the rate-limiting enzyme of the InsP6 pathway. Modifies TNF-alpha-induced apoptosis by interfering with the activation of TNFRSF1A-associated death domain. {ECO
Ptm: Acetylation by EP300 and CREBBP destabilizes ITPK1, and down- regulates enzymatic activity. Deacetylated by SIRT1.
Similarity: Belongs to the ITPK1 family.
Similarity: Contains 1 ATP-grasp domain. {ECO
Subunit: Monomer. Interacts with GPS1/COPS1.
Tissue Specificity: Expressed in brain > heart > skeletal muscle = kidney = pancreas = liver = placenta > lung. In brain, it is expressed in cerebellum, cerebral cortex, medulla, spinal cord, occipital lobe, frontal lobe, temporal lobe and putamen.
BioCyc pathways: 1D-myo-inositol hexakisphosphate biosynthesis II (mammalian); D-myo-inositol (1,4,5,6)-tetrakisphosphate biosynthesis
Reactome pathways: Synthesis of IP3 and IP4 in the cytosol; Synthesis of pyrophosphates in the cytosol
GO function: ATP binding (IEA); catalytic activity (TAS); inositol-1,3,4,5,6-pentakisphosphate 1-phosphatase activity (TAS); inositol-1,3,4,6-tetrakisphosphate 1-phosphatase activity (TAS); inositol-1,3,4,6-tetrakisphosphate 6-phosphatase activity (TAS); inositol-1,3,4-trisphosphate 5-kinase activity (TAS); inositol-1,3,4-trisphosphate 6-kinase activity (TAS); inositol-3,4,6-trisphosphate 1-kinase activity (TAS); inositol tetrakisphosphate 1-kinase activity (TAS); isomerase activity (IEA); magnesium ion binding (IEA)
GO process: blood coagulation (TAS); dephosphorylation (TAS); inositol phosphate metabolic process (TAS); inositol trisphosphate metabolic process (IEA); signal transduction (TAS); small molecule metabolic process (TAS)
GO component: cytosol (TAS)
Domains: ATP-grasp fold; Inositol-tetrakisphosphate 1-kinase